Pathway figure: Mitochondria and Cancer
Paper: Mitochondria and Cancer. Sejal Vyas, et al. Cell. ;166(3):555-566. PMC5036969, F3
Possible Homo sapiens genes, matched automatically to the figure's text: MTOR, PTEN, YY1
Possible Mus musculus genes, matched automatically to the figure's text: Myc, Mtor, Pten, Yy1

Caption: Key mechanisms of mitochondrial regulation by c-MYC, K-RAS, PI3K and p53 signaling pathways. Through transcriptional regulation, c-Myc induces mitochondrial biogenesis and metabolism in addition to its stimulation of cell cycle progression and glycolysis. c-Myc promotes mitochondrial fusion and respiration, which can result in increased ROS production and oxidative signaling. Hyperactive PI3K signaling through either PI3K mutation or loss/mutatoin of the PTEN tumor suppressor results in mTOR activation, which is additionally regulated by nutrient availability, to regulate cell growth. mTOR promotes mitochondrial biogenesis both transcriptionally and translationally. Low nutrient conditions that result in a high AMP/ATP ratio result in AMPK activation, which opposes the mTOR pathway. During chronic nutrient deprivation, AMPK can also promote mitochondrial biogenesis to allow for metabolic flexibility. Loss of p53 promotes survival not only via transcriptional regulation of cell death programs but also through direct interactions with Bcl-2 proteins at the mitochondria. p53 can also induce mitochondrial respiration to promote tumorigenesis by allowing for metabolic flexibility. Oncogenic K-Ras mutations result in a coordinated program of mitochondrial regulation, inhibiting respiration through multiple mechanisms as well as promoting mitochondrial fission and mitophagy.
